Ortholog: NADH dehydrogenase (ubiquinone) 1 beta subcomplex subunit 3
KEGG ortholog K03959
Symbol: NDUFB3

[Pathways]
Oxidative phosphorylation (map00190)
Metabolic pathways (map01100)
Thermogenesis (map04714)
Retrograde endocannabinoid signaling (map04723)
Non-alcoholic fatty liver disease (map04932)
Alzheimer disease (map05010)
Parkinson disease (map05012)
Amyotrophic lateral sclerosis (map05014)
Huntington disease (map05016)
Prion disease (map05020)
Pathways of neurodegeneration - multiple diseases (map05022)
Chemical carcinogenesis - reactive oxygen species (map05208)
Diabetic cardiomyopathy (map05415)

[Modules]
NADH dehydrogenase (ubiquinone) 1 beta subcomplex (M00147)

[Diseases]
Mitochondrial complex I deficiency (H00473)

[Genes in model organisms]
Homo sapiens (human): NDUFB3
Mus musculus (house mouse): Ndufb3
Drosophila melanogaster (fruit fly): ND-B12
Caenorhabditis elegans (nematode): ndub-3
Rattus norvegicus (rat): Ndufb3l1, Ndufb3l2, Ndufb3l3, 120098318, Ndufb3
Danio rerio (zebrafish): ndufb3

[Cross-references]
TC: 3.D.1.6

[References]
Ton C et al. Identification and primary structure of five human NADH-ubiquinone oxidoreductase subunits. Biochem Biophys Res Commun 241:589-94 (1997) PMID:9425316
